Schematic summary of the mechanisms by which tick-borne Phlebovirus NSs proteins inhibit the canonical IFN induction and signaling pathways
Differential Antagonism of Human Innate Immune Responses by Tick-Borne Phlebovirus Nonstructural Proteins. Veronica V. Rezelj, et al. mSphere. 2017 May-Jun;2(3):e00234-17. PMC5489658, F8

Schematic summary of the mechanisms by which tick-borne Phlebovirus NSs proteins inhibit the canonical IFN induction and signaling pathways. Following bunyavirus infection, the generation of ssRNA with uncapped 5′ triphosphate ends during uncoating, transcription, or replication results in ssRNA binding to the RNA helicase RIG-I. RIG-I is activated in turn, and exposure of its two associated CARD domains allows the recruitment of the adaptor MAVS through two CARD-CARD interactions. Activation of MAVS leads to the subsequent activation of kinases such as TBK1 and/or IKKε, which leads to concomitant phosphorylation of IRF3 at specific serine residues. (A) Phosphorylation of IRF3 leads to its dimerization and translocation to the nucleus, where IRF3 dimers ultimately stimulate transcription of genes under the control of the IFN-α/β promoter, resulting in the production of IFN-α/β. (B) Signal transduction of type I IFNs initiates through the binding of secreted IFN-α/β to type I IFN receptors (a heterodimer of IFNAR1 and IFNAR2) and the activation of multiple downstream signaling pathways. Signal transduction of type I, II, and III IFN initiates through the binding of secreted IFN to the respective IFN receptors and the activation of multiple downstream signaling pathways. Type I and type III IFN signaling pathways are mainly mediated via STAT1-STAT2 heterodimers. Receptor-associated kinases JAK1 and TYK2 become activated and phosphorylate STAT1 and STAT2, respectively. Phosphorylated STATs can heterodimerize and recruit IRF9 for the assembly of the heterotrimer complex ISGF3. ISGF3 translocates to the nucleus and binds to ISRE, leading to the induction of many IFN-stimulated genes (ISG). Type III IFN signaling is more commonly associated with signaling by homodimerization of STAT1, which can translocate to the nucleus and activate GAS promoters, also initiating ISG transcription. Tick-borne Phlebovirus NSs proteins have evolved several countermeasures to block the IFN pathway. SFTSV NSs (red) directly interacts with and sequesters TBK1 and STAT2 into inclusion bodies to spatially isolate these elements. Additionally, through its interaction with TBK1 and STAT2, SFTSV NSs can also indirectly sequester IKKε, IRF-3, and STAT1 into the inclusion bodies. An interaction between SFTSV NSs and TRIM-25 also facilitates the spatial isolation of RIG-I, in an indirect manner. HRTV NSs (yellow) can also block IFN induction through a direct interaction with TBK1 and block IFN signaling by a direct interaction with STAT2. However, as HRTV NSs does not form inclusion bodies as SFTSV NSs does, its mechanism of antagonism is different from that of SFTSV NSs. UUKV NSs (green) blocks IFN induction only, targeting MAVS. For references, see the text. Dashed red lines indicate indirect interactions. Solid red lines indicate direct interactions. For references, see the text. CARD, caspase recruitment domain; GAS, gamma-activated sequence; IFNAR, interferon-α/β receptor; IFNGR1, interferon gamma receptor 1; IκB, inhibitor of kappa B; IKK, inhibitor of nuclear factor kappa-B kinase subunit alpha; IKK β, inhibitor of nuclear factor kappa-B kinase subunit beta; IKKε, IκB kinase-ε; IRF, IFN-regulatory factor; ISGF3, IFN-stimulated gene factor 3; ISGs, IFN-stimulated genes; ISRE, IFN-stimulated response elements; JAK1, Janus kinase 1; MAVS, mitochondrial antiviral signalling protein; NFκB, nuclear factor kappa-light-chain enhancer of activated B cells; RIG-I, retinoic acid-inducible gene I; STAT, signal transducer and activator of transcription; TBK1, TANK-binding kinase 1; TYK2, tyrosine kinase 2.

Possible Homo sapiens genes, matched automatically to the figure's text: IFNGR2, JAK2, JAK1, TYK2, MAVS, STAT1, STAT2, TBK1, IRF3, IFNGR1, IFNLR1, IFNAR1
Possible Mus musculus genes, matched automatically to the figure's text: Ifngr2, Jak2, Jak1, Tyk2, Mavs, Stat1, Stat2, Tbk1, Irf3, Ifngr1, Ifnlr1, Ifnar1
